One lipid class (a kind of alpha-D-galactosyl-(1->3)-[alpha-L-fucosyl-(1->2)]-beta-D-galactosyl-(1->3)-N-acetyl-beta-D-galactosaminyl-(1->4)-beta-D-galactosyl-(1->4)-beta-D-glucosyl-(11')-ceramide), from SwissLipids.
SMILES: O[C@H]1[C@H](O[C@@H](O[C@@H]2[C@H]([C@H](O[C@@H]3[C@H](O)[C@H]([C@H](O[C@@H]4[C@H](O[C@@H](OC[C@@H]([C@@H](CCCCCCCCCCCCCCCCC)O)NC(=O)*)[C@@H]([C@H]4O)O)CO)O[C@@H]3CO)O)O[C@H](CO)[C@@H]2O)NC(C)=O)[C@@H]([C@H]1O[C@H]5O[C@@H]([C@@H]([C@@H]([C@H]5O)O)O)CO)O[C@@H]6O[C@H]([C@H]([C@H]([C@@H]6O)O)O)C)CO

This is Ganglioside Gal(Fuc)-GA1(d20:0).